EC 2.4.1.287: rhamnopyranosyl-N-acetylglucosaminyl-diphospho-decaprenol beta-1,4/1,5-galactofuranosyltransferase

Other names: arabinogalactan galactofuranosyl transferase 1
Class: Transferases (EC 2.-.-.-) > Glycosyltransferases (EC 2.4.-.-) > Hexosyltransferases (EC 2.4.1.-)
Reaction catalysed:
- alpha-L-rhamnosyl-(1->3)-N-acetyl-alpha-D-glucosaminyl-diphospho-trans,octa-cis-decaprenol + 2 UDP-alpha-D-galactofuranose = beta-D-galactofuranosyl-(1->5)-beta-D-galactofuranosyl-(1->4)-alpha-L-rhamnosyl-(1->3)-N-acetyl-alpha-D-glucosaminyl-diphospho-trans,octa-cis-decaprenol + 2 UDP + 2 H(+)
Rhea reactions: alpha-L-rhamnosyl-(1->3)-N-acetyl-alpha-D-glucosaminyl-diphospho-trans,octa-cis-decaprenol + 2 UDP-alpha-D-galactofuranose = beta-D-galactofuranosyl-(1->5)-beta-D-galactofuranosyl-(1->4)-alpha-L-rhamnosyl-(1->3)-N-acetyl-alpha-D-glucosaminyl-diphospho-trans,octa-cis-decaprenol + 2 UDP + 2 H(+) (RHEA:34379)
Comments:
- Isolated from Mycobacterium tuberculosis and M.smegmatis, the enzyme has dual beta-(1->4) and beta-(1->5) transferase action.
- Involved in the formation of the cell wall in mycobacteria.
Pathways recorded on its proteins:
- Cell wall biogenesis; cell wall polysaccharide biosynthesis (3)

Swiss-Prot proteins (3 in 3 organisms):
- Mycobacterium tuberculosis (strain ATCC 25618 / H37Rv): glfT1 (P9WMX3)
- Mycobacterium tuberculosis (strain CDC 1551 / Oshkosh): glfT1 (P9WMX2)
- Mycolicibacterium smegmatis (strain ATCC 700084 / mc(2)155) (Mycobacterium smegmatis): glfT1 (A0R5Z2)
